Mifepristone
Canis lupus familiaris, Comparative Toxicogenomics Database, MeSH D015735

Effects on cell and tissue processes:
- Mifepristone inhibits the reaction [Dexamethasone results in increased apoptotic process], in Tendons, Cells, Cultured (PMID 18704240)
- Mifepristone inhibits the reaction [Dexamethasone results in increased apoptotic process], in Chondrocytes, Cells, Cultured (PMID 18704240)
